Relations of Homo sapiens GMPR in KEGG, through Pathway Commons
The pairs below are inferred automatically from reactions and complexes. Any citations are for those, not for the pair itself.

GMPR catalyses a step that precedes the step catalysed by AGXT; AMT; AOC2; AOC3; ASNS; ASPG; BCAT2; CPS1; CTPS1 [PMID 8188226, 12009299]; DAO; DLD; FTCD; GLDC; GLS; GLUD2; GLUL [PMID 218932, 8188226, 12009299, 16267323, 16359702, 18005987]; GNPDA2; HAL; HMBS; IL4I1; MAOA; MAOB; NADSYN1; NOS3; SHMT1.
GMPR catalyses a step that precedes the step catalysed by TAT; UPB1.